MNXR172704: L-iditol 2-dehydrogenase

Reaction: NADH (MNXM10) + Unknown (MNXM1104963) = (R)-1,2,6-Hexanetriol (MNXM1100109) + NAD(+) (MNXM8)
Not balanced or not checked.
EC numbers: 1.1.1.14 (L-iditol 2-dehydrogenase)

The same reaction in each source database:
- SABIO-RK 14897: NAD+ + (R)-1,2,6-Hexanetriol = Unknown + NADH + H+
